EC 3.1.4.12: sphingomyelin phosphodiesterase (BRENDA) (part 11 of 12)

Protein in Pseudomonas sp.: studied in [Sueyoshi 2002, Horibata 2007]
Natural substrates and products in Pseudomonas sp.: sphingomyelin + H2O -> N-acylsphingosine + choline phosphate (SMase C causes hemolysis and thus is suspected to be a potential virulence factor) [Sueyoshi 2002]; sphingomyelin + H2O -> N-acylsphingosine + choline phosphate [Horibata 2007]
Substrates and products in Pseudomonas sp.: 4-nitrobenz-2-oxa-1,3-diazole-sphingosylphosphorylcholine + H2O -> 4-nitrobenz-2-oxa-1,3-diazole-sphingosine + choline phosphate [Sueyoshi 2002]; lysophosphatidylcholine + H2O -> acylglycerol + choline phosphate (8% of activity with sphingomyelin) [Sueyoshi 2002]; N-dodecanoyl-4-nitrobenz-2-oxa-1,3-diazole-sphingomyelin + H2O -> 4-nitrobenz-2-oxa-1,3-diazole-N-dodecanoylsphingosine + choline phosphate [Sueyoshi 2002]; N-hexanoyl-4-nitrobenz-2-oxa-1,3-diazole-sphingomyelin + H2O -> 4-nitrobenz-2-oxa-1,3-diazole-N-hexanoylsphingosine + choline phosphate [Sueyoshi 2002]; sphingomyelin + H2O -> N-acylsphingosine + choline phosphate [Sueyoshi 2002]; sphingosylphosphorylcholine + H2O -> sphingosine + choline phosphate (25% of activity with sphingomyelin) [Sueyoshi 2002]
Metals and ions in Pseudomonas sp.: Ca2+ (activation of hemolysis at 2 mM, strong inhibition at 10 mM) [Sueyoshi 2002]; Mg2+ (5 mM, activation) [Sueyoshi 2002]; Mn2+ (5 mM, activation) [Sueyoshi 2002]; Mn2+ [Horibata 2007]
Inhibitors (-) in Pseudomonas sp.: Ca2+ (strong inhibition of hemolysis at 10 mM) [Sueyoshi 2002]; Cu2+ (5 mM, complete inhibition) [Sueyoshi 2002]; EDTA (5 mM, complete inhibition, subsequent addition of Mn2+, Mg2+ or Ca2+ restores activity to 300% of that before EDTA treatment) [Sueyoshi 2002]; Hg2+ (5 mM, complete inhibition) [Sueyoshi 2002]; Ni2+ (5 mM, complete inhibition) [Sueyoshi 2002]; Zn2+ (5 mM, complete inhibition) [Sueyoshi 2002]
Specific activity in Pseudomonas sp.: 33 µmol/min/mg (recombinant SMase C) [Sueyoshi 2002]
Variants in Pseudomonas sp.: C-Terminal deletion mutants lose sphingomyelinase activity for hydrolysis of intact erythrocytes [Sueyoshi 2002]
Subunits in Pseudomonas sp.: x * 58110, deduced from nucleotide sequence [Sueyoshi 2002]
Molecular weight in Pseudomonas sp.: 58110 Da (x * 58110, deduced from nucleotide sequence) [Sueyoshi 2002]
pH optimum in Pseudomonas sp.: 8 [Sueyoshi 2002]; 7.5 (assay at) [Horibata 2007]
Temperature optimum in Pseudomonas sp.: 37 °C (assay at) [Horibata 2007]
pI in Pseudomonas sp.: 6.33 (deduced from nucleotide sequence) [Sueyoshi 2002]
Cloning in Pseudomonas sp.: expression in Escherichia coli [Sueyoshi 2002]; functional expression of a chimeric GFP-tagged SMase fused to a lysosomal sorting motif of lysosomal acid phosphatase in HEK-293 and CHO cells, sorting of the recombinant enzyme to lysosomes [Horibata 2007]
Purification in Pseudomonas sp.: HighTrap Phenyl-sepharose, HiTrap Q, recombinant SMase [Sueyoshi 2002]
Names used in Pseudomonas sp.: SMase C [Sueyoshi 2002]; sphingomyelinase/hemolysin [Sueyoshi 2002]; SMase [Horibata 2007]; sphingomyelinase [Horibata 2007]

Protein in Entamoeba histolytica: studied in [Mendoza-Macias 2010, Vargas-Villarreal 2010]
Substrates and products in Entamoeba histolytica: sphingomyelin + H2O -> N-acylsphingosine + choline phosphate [Mendoza-Macias 2010]
Metals and ions in Entamoeba histolytica: Mn2+ (nSMase activity of the recombinant protein nSM1 increases 4.5fold in the presence of 0.5 mM Mn2+) [Mendoza-Macias 2010]; Mg2+, Mn2+, Ca2+ and Zn2+, or Ca2+ have no significant effect on the activity [Mendoza-Macias 2010]; Co2+ (required) [Vargas-Villarreal 2010]; Mg2+ (required) [Vargas-Villarreal 2010]; Mn2+ (required) [Vargas-Villarreal 2010]
Inhibitors (-) in Entamoeba histolytica: EDTA or EGTA in the reaction mixture have no effect on the basal activity [Mendoza-Macias 2010]; scyphostatin (specific inhibitor of nSMase) [Mendoza-Macias 2010]; Zn2+ (nSMase activity of the recombinant protein nSM1 abolishes (12% residual activity) by 5 mM Zn2+) [Mendoza-Macias 2010]; Ca2+ [Vargas-Villarreal 2010]; Hg2+ [Vargas-Villarreal 2010]; Zn2+ [Vargas-Villarreal 2010]
IC50 in Entamoeba histolytica: 2 mM for Zn2+ (in 100 mM Tris-HCl buffer (pH 7.5), at 37°C) [Mendoza-Macias 2010]
Localisation in Entamoeba histolytica: cytosol [Mendoza-Macias 2010]; membrane (associated) [Vargas-Villarreal 2010]
Source tissue in Entamoeba histolytica: trophozoite [Mendoza-Macias 2010]; amoeba [Vargas-Villarreal 2010]
Molecular weight in Entamoeba histolytica: 35000 Da (isoform nSM1, SDS-PAGE) [Mendoza-Macias 2010]; 37000 Da (isoform nSM3, SDS-PAGE) [Mendoza-Macias 2010]
pH optimum in Entamoeba histolytica: 7.5 [Vargas-Villarreal 2010]
pH range in Entamoeba histolytica: 3-10 (activity range) [Vargas-Villarreal 2010]
Cloning in Entamoeba histolytica: expressed in Escherichia coli BL21 AI cells [Mendoza-Macias 2010]
Purification in Entamoeba histolytica: Ni-NTA agarose column chromatography, gel filtration [Mendoza-Macias 2010]
Names used in Entamoeba histolytica: neutral sphingomyelinase [Mendoza-Macias 2010]; nSM1 (isoform) [Mendoza-Macias 2010]; nSM3 (isoform) [Mendoza-Macias 2010]; nSMase [Mendoza-Macias 2010]; neutral sphingomyelinase-C [Vargas-Villarreal 2010]; SMase-C [Vargas-Villarreal 2010]

Protein in Danio rerio: Q4LEU0 [Yabu 2008]
Natural substrates and products in Danio rerio: neutral SMase 1 participates in an inducible ceramide-mediating, proapoptotic signaling pathway that operates in heat-induced apoptosis in zebrafish embryonic cells [Yabu 2008]
Substrates and products in Danio rerio: 1-O-octadecyl-2-lyso-platelet-activating factor + H2O -> 1-O-octadecyl-sn-glycerol + phosphocholine (very little activity) [Yabu 2008]; C6-7-nitro-2-1,3-benzoxadiazol-4-yl-sphingomyelin + H2O -> ? [Yabu 2008]; choline-methyl-sphingomyelin + H2O -> ? (high activity) [Yabu 2008]; the enzyme has no activity against choline-methyl-phosphatidylcholine [Yabu 2008]; sphingomyelin + H2O -> N-acylsphingosine + choline phosphate [Yabu 2008]
Metals and ions in Danio rerio: Mg2+ (dependent on) [Yabu 2008]
Activators (+) in Danio rerio: heat shock induces Mg2+-dependent neutral SMase activity in ZE cells as early as 1 h after exposure and reaches a peak of activity 2 h after heat shock [Yabu 2008]
Specific activity in Danio rerio: 0.000000025 µmol/min/mg (recombinant enzyme, using (1-O-octadecyl-9,10-)lyso-platelet-activating factor as substrate, in 100 mM Tris-HCl, pH 7.5, 5 mM dithiothreitol, 5 mM MgCl2, at 37°C) [Yabu 2008]; 0.00000045 µmol/min/mg (recombinant enzyme, using sphingomyelin as substrate) [Yabu 2008]; 0.0000264 µmol/min/mg (wild type enzyme, using C6-7-nitro-2-1,3-benzoxadiazol-4-yl-sphingomyelin as substrate, in 100 mM Tris-HCl, pH 7.5, 5 mM dithiothreitol, 5 mM MgCl2, at 37°C) [Yabu 2008]; 0.0000427 µmol/min/mg (wild type enzyme after heat shock for 1 h at 37°C, using C6-7-nitro-2-1,3-benzoxadiazol-4-yl-sphingomyelin as substrate, in 100 mM Tris-HCl, pH 7.5, 5 mM dithiothreitol, 5 mM MgCl2, at 37°C) [Yabu 2008]; 0.0000542 µmol/min/mg (wild type enzyme after heat shock for 1 h at 38°C, using C6-7-nitro-2-1,3-benzoxadiazol-4-yl-sphingomyelin as substrate, in 100 mM Tris-HCl, pH 7.5, 5 mM dithiothreitol, 5 mM MgCl2, at 37°C) [Yabu 2008]
Localisation in Danio rerio: endoplasmic reticulum (in the case of HEK293 transfectants, the zebrafish SMase 1 is also colocalized in both the Golgi apparatus and the endoplasmic reticulum) [Yabu 2008]; Golgi apparatus (SMase 1 is also localized in the Golgi apparatus) [Yabu 2008]; microsome (in zebrafish embryonic cells, the endogenous SMase enzyme is localized in the microsomal fraction) [Yabu 2008]; no activity in cytosol [Yabu 2008]; nucleus (low activity in nuclear fractions) [Yabu 2008]
Source tissue in Danio rerio: embryo [Yabu 2008]
Variants in Danio rerio: H272A (mutant shows reduced activity) [Yabu 2008]
Molecular weight in Danio rerio: 46900 Da (recombinant enzyme, putative molecular weight calculated from amino acid sequence and on SDS-PAGE) [Yabu 2008]
pH optimum in Danio rerio: 7.5 (recombinant neutral SMase 1 hydrolyzes choline-methyl-sphingomyelin optimally at pH 7.5 in the presence of an Mg2+ ion) [Yabu 2008]
Cloning in Danio rerio: expressed in Escherichia coli BL21(DE3)pLysE cells [Yabu 2008]
Purification in Danio rerio: HisTrap HP column chromatography and Sephacryl S-100 gel filtration [Yabu 2008]
Names used in Danio rerio: neutral SMase 1 [Yabu 2008]; neutral sphingomyelinase 1 (neutral SMase 1 acts as a mediator of stress-induced apoptosis) [Yabu 2008]

Protein in Clostridium perfringens: studied in [Nagahama 2006, Urbina 2011]
Natural substrates and products in Clostridium perfringens: a sphingomyelin + H2O -> a ceramide + choline phosphate [Urbina 2011]
Substrates and products in Clostridium perfringens: sphingomyelin + H2O -> N-acylsphingosine + choline phosphate [Nagahama 2006]
Activators (+) in Clostridium perfringens: cholesterol (sphingomyelinase is enhanced by cholesterol and by lipids with an intrinsic negative curvature, e.g. phosphatidylethanolamine) [Urbina 2011]; no effect on activity by monosialic ganglioside GM3 and phospholipids [Urbina 2011]; phosphatidylethanolamine (sphingomyelinase is enhanced by cholesterol and by lipids with an intrinsic negative curvature, e.g. phosphatidylethanolamine) [Urbina 2011]
Inhibitors (-) in Clostridium perfringens: ganglioside GT1b [Urbina 2011]; Lysophospholipids [Urbina 2011]; no effect on activity by monosialic ganglioside GM3 and phospholipids [Urbina 2011]
Function in Clostridium perfringens: establishing enzyme activity in lipid vesicles, method development, overview. Both lipase activities are sensitive to vesicle size, but in opposite ways: while phospholipase C is higher with larger vesicles, sphingomyelinase activity is lower [Urbina 2011]; physiological function (alpha-toxin, a major determinant of Clostridium perfringens toxicity, exhibits both phospholipase C and sphingomyelinase activities with distinct, but partially overlapping and interacting active sites) [Urbina 2011]
Variants in Clostridium perfringens: H148G (mutant enzyme shows no sphingomyelinase activity) [Nagahama 2006]; Y57A (mutant enzyme shows 111.3% of wild-type sphingomyelinase activity) [Nagahama 2006]; Y57C/C169L (mutant enzyme shows 104.1% of wild-type sphingomyelinase activity) [Nagahama 2006]; Y57F (mutant enzyme shows 105.2% of wild-type sphingomyelinase activity) [Nagahama 2006]; Y57L (mutant enzyme shows 103.1% of wild-type sphingomyelinase activity) [Nagahama 2006]; Y65A (mutant enzyme shows 89.4% of wild-type sphingomyelinase activity) [Nagahama 2006]; Y65C/C169L (mutant enzyme shows 98.1% of wild-type sphingomyelinase activity) [Nagahama 2006]; Y65F (mutant enzyme shows 95.6% of wild-type sphingomyelinase activity) [Nagahama 2006]; Y65L (mutant enzyme shows 99.2% of wild-type sphingomyelinase activity) [Nagahama 2006]
Cloning in Clostridium perfringens: expression of alpha-toxin in Escherichia coli [Urbina 2011]
Purification in Clostridium perfringens: wild-type and mutant enzymes [Nagahama 2006]
Names used in Clostridium perfringens: alpha-toxin [Nagahama 2006, Urbina 2011]; SMase [Urbina 2011]; sphingomyelinase [Urbina 2011]

Protein in Listeria ivanovii: studied in [Openshaw 2005]; smcL (Q9RLV9) (nSMase) [Clarke 2006a]; smcL (Q9RLV9) (SmcL; a specific ruminant pathogen, gene smcL) [Dominguez-Bernal 2006]
Reaction and mechanism in Listeria ivanovii: a sphingomyelin + H2O = a ceramide + phosphocholine (catalytic mechanism, a number of key residues involved in metal binding and catalysis are conserved in neutral sphingomyelinases, structure-function analysis, overview) [Clarke 2006a]
Natural substrates and products in Listeria ivanovii: cytotoxic action of bacterial SMases by their hemolytic activity to human erythrocytes, occuring through hydrolysis of the erythrocyte cell surface sphingomyelin, the hemolytic activity of bacterial SMases is increased by cooperative and synergistic interactions among virulence factors secreted by the same bacteria, cytotoxic mechanism, overview [Clarke 2006a]; sphingomyelin + H2O -> N-acylsphingosine + choline phosphate (neutral sphingomyelinases are considered major candidates for mediating the stress-induced production of ceramide, regulation, physiological, and pathological roles of these proteins, overview) [Clarke 2006a]; the enzyme is a virulence factor [Dominguez-Bernal 2006]
Substrates and products in Listeria ivanovii: sphingomyelin + H2O -> N-acylsphingosine + choline phosphate [Clarke 2006a]
Metals and ions in Listeria ivanovii: Mg2+ (required by N-SMase for activity) [Clarke 2006a]; metal binding structure, overview [Clarke 2006a]
Localisation in Listeria ivanovii: extracellular (nSMase, with a cleavable secretory signal sequence at their N-terminus, is a secretory protein released from cells) [Clarke 2006a]
Variants in Listeria ivanovii: construction of SMase knockout mutants, the mutant strain is less virulent for mice than the wild-type strain using an infection model of the mouse mammary gland [Clarke 2006a]; targeted knock-out mutations of LIPI-2 genes, including gene smcL, cause virulence defects, overview [Dominguez-Bernal 2006]
Subunits in Listeria ivanovii: x * 35500, SDS-PAGE [Dominguez-Bernal 2006]
Molecular weight in Listeria ivanovii: 35500 Da (x * 35500, SDS-PAGE) [Dominguez-Bernal 2006]
pH optimum in Listeria ivanovii: 7.4 (N-SMase) [Clarke 2006a]
Crystal structure in Listeria ivanovii: hanging-drop vapor diffusion method, 1.9 A resolution [Openshaw 2005]; nSMase, crystal structure and structure-function analysis [Clarke 2006a]
Cloning in Listeria ivanovii: expression in Escherichia coli [Openshaw 2005]; gene smcL, SmcL is encoded in the pathogeneicity island gene cluster LIPI-2, the chromosomal locus also encodes 10 internalin proteins, DNA and amino acid sequence determination and analysis, genetic organization, overview, phylogenetic analysis, subcloning in Escherichia coli [Dominguez-Bernal 2006]
Names used in Listeria ivanovii: neutral sphingomyelinase C [Openshaw 2005]; SmcL [Openshaw 2005, Dominguez-Bernal 2006]; N-SMase [Clarke 2006a]; neutral sphingomyelinase [Clarke 2006a]; sphingomyelinase [Dominguez-Bernal 2006]

Protein in Laodelphax striatellus: A0A2U6TC85 [Zhou 2017]
Natural substrates and products in Laodelphax striatellus: sphingomyelin + H2O -> ceramide + phosphorylcholine [Zhou 2017]
Substrates and products in Laodelphax striatellus: N-[[6-[(7-nitro-2-1,3-benzoxadiazol-4-yl)amino]hexanoyl]-hexanoyl]-sphingosine-1-phosphocholine + H2O -> N-[6-[(7-nitro-2-1,3-benzoxadiazol-4-yl)amino]hexanoyl]-D-erythro-sphingosine + phosphorylcholine [Zhou 2017]
Metals and ions in Laodelphax striatellus: Mg2+ (required, high concentrations of up to 50 mM of Mn2+ stimulate enzyme activity) [Zhou 2017]; Mn2+ (required, low concentrations of Mn2+ stimulate enzyme activity) [Zhou 2017]
Activators (+) in Laodelphax striatellus: dithiothreitol [Zhou 2017]; EGTA (stimulates activity at low concentrations) [Zhou 2017]; phospholipids like cardiolipin, phosphatidic acid, phosphatidylcholine, phosphatidylethanolamine, and phosphatidylserine do not stimulate enzyme activity [Zhou 2017]
Inhibitors (-) in Laodelphax striatellus: EDTA (significant inhibition at 5 mM) [Zhou 2017]; GW4869 [Zhou 2017]; Zn2+ (complete inhibition at 0.1 mM) [Zhou 2017]
Localisation in Laodelphax striatellus: endoplasmic reticulum [Zhou 2017]
Source tissue in Laodelphax striatellus: head [Zhou 2017]; leg [Zhou 2017]; midgut [Zhou 2017]; ovary (highest expression) [Zhou 2017]; spermatheca [Zhou 2017]; wing [Zhou 2017]
pH optimum in Laodelphax striatellus: 8 [Zhou 2017]
pH range in Laodelphax striatellus: 7.5 (the enzyme shows 50% activity at pH 7.5 and 80% activity at pH 9.0) [Zhou 2017]
Temperature optimum in Laodelphax striatellus: 37 °C (at pH 8.0) [Zhou 2017]
Temperature range in Laodelphax striatellus: 27-40 °C (the enzyme shows more than 60% activity between 27 and 40°C, and about 40% activity at 45°C) [Zhou 2017]
Cloning in Laodelphax striatellus: expressed in High Five insect cells [Zhou 2017]
Names used in Laodelphax striatellus: neutral sphingomyelinase [Zhou 2017]; nSMase [Zhou 2017]

Protein in Helicobacter pylori: studied in [Chan 2000]; nSMase [Clarke 2006a]
Reaction and mechanism in Helicobacter pylori: a sphingomyelin + H2O = a ceramide + phosphocholine (catalytic mechanism, a number of key residues involved in metal binding and catalysis are conserved in neutral sphingomyelinases, overview) [Clarke 2006a]
Natural substrates and products in Helicobacter pylori: phosphatidylethanolamine + H2O -> diacylglycerol + ethanolamine phosphate (low activity) [Chan 2000]; sphingomyelin + H2O -> N-acylsphingosine + choline phosphate [Chan 2000]; cytotoxic action of bacterial SMases by their hemolytic activity to human erythrocytes, occuring through hydrolysis of the erythrocyte cell surface sphingomyelin, the hemolytic activity of bacterial SMases is increased by cooperative and synergistic interactions among virulence factors secreted by the same bacteria, cytotoxic mechanism, overview [Clarke 2006a]; sphingomyelin + H2O -> N-acylsphingosine + choline phosphate (neutral sphingomyelinases are considered major candidates for mediating the stress-induced production of ceramide, regulation, physiological, and pathological roles of these proteins, overview) [Clarke 2006a]
Substrates and products in Helicobacter pylori: sphingomyelin + H2O -> N-acylsphingosine + choline phosphate [Clarke 2006a]
Metals and ions in Helicobacter pylori: Mg2+ (required for activity, maximal activity at 8-16 mM, Km at 3 mM) [Chan 2000]; Mn2+ (can replace Mg2+, Km at 2.5 mM) [Chan 2000]; Zn2+ (slight activation at 4 mM, Km at 2 mM) [Chan 2000]; Mg2+ (required by N-SMase for activity) [Clarke 2006a]
Inhibitors (-) in Helicobacter pylori: EDTA (20 mM, complete inhibition) [Chan 2000]
Specific activity in Helicobacter pylori: 0.014 µmol/min/mg [Chan 2000]
Subunits in Helicobacter pylori: x * 32000, SDS-PAGE [Clarke 2006a]
Molecular weight in Helicobacter pylori: 32000 Da (x * 32000, SDS-PAGE) [Clarke 2006a]
pH optimum in Helicobacter pylori: 7.4 [Chan 2000]; 7.4 (N-SMase) [Clarke 2006a]
pH range in Helicobacter pylori: 6-8.5 (approx. 10% of maximal activity at pH 6.0 and pH 8.5, respectively) [Chan 2000]
pI in Helicobacter pylori: 7.15 (isoelectric focusing) [Chan 2000]
Purification in Helicobacter pylori: acid glycine, ammonium sulfate, CM Sepharose, Mono Q, Sephadex G-75 [Chan 2000]; native enzyme [Clarke 2006a]
Names used in Helicobacter pylori: N-SMase [Chan 2000, Clarke 2006a]; neutral sphingomyelinase [Chan 2000, Clarke 2006a]

Protein in Pseudomonas aeruginosa: studied in [Montes 2008]; strain PA01 derivative ADD1976, plcHR2 [Truan 2013]
Natural substrates and products in Pseudomonas aeruginosa: The sphingomyelinase, but not the phospholipase C activity, is essential for induction of hot-cold hemolysis in human erythrocytes, that contain both phosphatidylcholine and sphingomyelin but also in goat erythrocytes, which lack phosphatidylcholine, however, in horse erythrocytes, with a large proportion of phosphatidylcholine and almost no sphingomyelin, hot-cold hemolysis induced by PlcHR2 is not observed, overview. Sphingomyelinase activity gives rise to the formation of ceramide-rich, rigid membrane domains that are resistant to Triton X-100 solubilization [Montes 2008]; a sphingomyelin + H2O -> a ceramide + phosphocholine (product: a ceramide is an N-acylsphingosine) [Truan 2013]
Substrates and products in Pseudomonas aeruginosa: PlcHR2 toxin from Pseudomonas aeruginosa is an enzyme with both phospholipase C and sphingomyelinase activities, PlcHR2 hydrolyzes phosphatidylcholine and sphingomyelin at similar rates, but other phospholipids are cleaved at much lower rates, if at all [Montes 2008]; phosphatidylcholine + H2O -> diacylglycerol + choline phosphate [Montes 2008]; sphingomyelin + H2O -> N-acylsphingosine + choline phosphate [Montes 2008]
Inhibitors (-) in Pseudomonas aeruginosa: ceramidase inhibits hot-cold hemolysis induced by PlcHRx2, Cer is essential in the mechanism of hot-cold hemolysis [Montes 2008]
Function in Pseudomonas aeruginosa: physiological function (the dimeric enzyme is an important virulence factor in model Pseudomonas aeruginosa infections and is selectively cytotoxic, at picomolar concentrations to mammalian endothelial cells) [Truan 2013]
Localisation in Pseudomonas aeruginosa: extracellular (in Pseudomonas aeruginosa, the enzyme is co-expressed with the 17 kDa chaperone PlcR2 and is secreted as the fully folded heterodimer PlcHR2, about 95 kDa, by the twin arginine translocase via the cytoplasmic membrane and through the outer membrane, by the Xcp TypeII secretory system) [Truan 2013]
Subunits in Pseudomonas aeruginosa: dimer (2 * 78386, unmodified enzyme, mass spectrometry, 2 * 78500, about, SDS-PAGE, three-dimensional structure analysis of dimeric enzyme) [Truan 2013]
Molecular weight in Pseudomonas aeruginosa: 78386 Da (2 * 78386, unmodified enzyme, mass spectrometry, 2 * 78500, about, SDS-PAGE, three-dimensional structure analysis of dimeric enzyme) [Truan 2013]; 78500 Da (2 * 78386, unmodified enzyme, mass spectrometry, 2 * 78500, about, SDS-PAGE, three-dimensional structure analysis of dimeric enzyme) [Truan 2013]
pH optimum in Pseudomonas aeruginosa: 7.2 (hemolysis assay at) [Montes 2008]
Temperature optimum in Pseudomonas aeruginosa: 37 °C (hemolysis assay at) [Montes 2008]
Crystal structure in Pseudomonas aeruginosa: purified wild-type enzyme and L-selenomethionine-labeled enzyme, mixing of 0.002 ml of 1.5 mg/ml protein in 50 mM Tris, pH 7.4, 50 mM NaCl, and 0.1 mM TCEP, with 700 nl of reservoir solution containing 10% dioxane, 0.1 M MES, pH 6.75 and 1.5 M ammonium sulfate, and 300 nl 0f 300 mM zwittergent solution, for the labeled enzyme, a protein solution at 9 mg/ml in 50 mM Tris, pH 7.4, 50 mM NaCl, and 0.1 mM TCEP is used, X-ray diffraction structure determination and analysis at 4.0 A and 2.75 A resolution, respectively, molecular replacement [Truan 2013]
Cloning in Pseudomonas aeruginosa: gene plcHR2, expression and secretion of wild-type and L-selenomethionine-labeled enzyme [Truan 2013]
Purification in Pseudomonas aeruginosa: recombinant extracellular wild-type and L-selenomethionine-labeled enzyme from culture supernatant by anion exchange chromatography and gel filtration [Truan 2013]
Names used in Pseudomonas aeruginosa: cf. EC 3.1.4.3, the enzyme is the prototype of another phosphatase superfamily [Montes 2008]; phospholipase C/sphingomyelinase [Montes 2008, Truan 2013]; PlcHR2 [Montes 2008]; PlcHR2 (a phospholipase C/sphingomyelinase, the sphingomyelinase, but not the phospholipase C activity, is essential for hot-cold hemolysis) [Montes 2008]; PlcHR2 toxin [Montes 2008]; PlcH [Truan 2013]

Protein in Streptomyces sp.: studied in [Ella 1997]; I4DXK5 [Sogabe 2012]
Natural substrates and products in Streptomyces sp.: a sphingomyelin + H2O -> a ceramide + phosphocholine (product: a ceramide is an N-acylsphingosine) [Sogabe 2012]
Substrates and products in Streptomyces sp.: sphingomyelin + H2O -> N-acylsphingosine + choline phosphate [Ella 1997]; substrate specificity, the enzyme is highly sphingomyelin-specific, it may not have sphingomyelinase D activity, because it does not hydrolyze the ester linkage between ceramide phosphate and choline. Of the phospholipids tested, the enzyme hydrolyzes only the ester linkage between ceramide and phosphocholine and has no activity toward phosphatidylcholine, lysophosphatidylcholine, phosphatidylethanolamine, lysophosphatidylethanolamine and phosphatidylinositol [Sogabe 2012]
Metals and ions in Streptomyces sp.: Ca2+ (slightly activates, Km is 1.40 mM) [Sogabe 2012]; Co2+ (activates, Km is 1.46 mM) [Sogabe 2012]; Mg2+ (activates, Km is 1.29 mM) [Sogabe 2012]; Mn2+ (activates, most effective divalent metal ion, Km is 0.94 mM) [Sogabe 2012]; central metal-binding site residues N77, E119, D265, N267, D374, and H375 are completely conserved in the enzyme [Sogabe 2012]; Sr2+ (slightly activates, Km is 2.42 mM) [Sogabe 2012]
Function in Streptomyces sp.: evolution (the enzyme from Streptomyces seems to be a typical bacterial SMase with a primary structure unusual for known bacterial SMases, primary structure comparisons and phylogenetic analysis) [Sogabe 2012]
Localisation in Streptomyces sp.: extracellular (the enzyme is secreted) [Sogabe 2012]
Subunits in Streptomyces sp.: monomer (1 * 34000, SDS-PAGE, 1 * 41540, sequence caclualtion) [Sogabe 2012]
Molecular weight in Streptomyces sp.: 34000 Da (1 * 34000, SDS-PAGE, 1 * 41540, sequence caclualtion) [Sogabe 2012]; 37000 Da (gel filtration) [Sogabe 2012]; 41540 Da (1 * 34000, SDS-PAGE, 1 * 41540, sequence caclualtion) [Sogabe 2012]
pH optimum in Streptomyces sp.: 8 (assay at) [Sogabe 2012]
Temperature optimum in Streptomyces sp.: 37 °C (assay at) [Sogabe 2012]
Cloning in Streptomyces sp.: functional overexpression in Rhodococcus erythropolis and secretion to the culture medium [Sogabe 2012]
Names used in Streptomyces sp.: S-SMase [Sogabe 2012]; SMase [Sogabe 2012]; sphingomyelinase C [Sogabe 2012]

Protein in Staphylococcus aureus: studied in [Yedgar 1982, Low 1977, Clarke 2006a]
Reaction and mechanism in Staphylococcus aureus: a sphingomyelin + H2O = a ceramide + phosphocholine (catalytic mechanism, a number of key residues involved in metal binding and catalysis are conserved in neutral sphingomyelinases, overview) [Clarke 2006a]
Natural substrates and products in Staphylococcus aureus: sphingomyelin + H2O -> ? [Low 1977]; cytotoxic action of bacterial SMases by their hemolytic activity to human erythrocytes, occuring through hydrolysis of the erythrocyte cell surface sphingomyelin, the hemolytic activity of bacterial SMases is increased by cooperative and synergistic interactions among virulence factors secreted by the same bacteria, cytotoxic mechanism, overview [Clarke 2006a]; sphingomyelin + H2O -> N-acylsphingosine + choline phosphate (neutral sphingomyelinases are considered major candidates for mediating the stress-induced production of ceramide, regulation, physiological, and pathological roles of these proteins, overview) [Clarke 2006a]
Substrates and products in Staphylococcus aureus: sphingomyelin + H2O -> N-acylsphingosine + choline phosphate (DL-erythro-N-palmitoylsphingophosphorylcholine, N-stearylsphingophosphorylcholine, N-lignocerylsphingophosphorylcholine in monomolecular layers) [Yedgar 1982]; lysophosphatidylcholine + H2O -> 1-acylglycerol + choline phosphate [Low 1977]; sphingomyelin + H2O -> N-acylsphingosine + choline phosphate [Low 1977, Clarke 2006a]
Metals and ions in Staphylococcus aureus: Mg2+ (required by N-SMase for activity) [Clarke 2006a]
Specific activity in Staphylococcus aureus: different assay conditions, substrates etc. [Low 1977]
Localisation in Staphylococcus aureus: extracellular [Low 1977]; extracellular (nSMase, with a cleavable secretory signal sequence at their N-terminus, is a secretory protein released from cells) [Clarke 2006a]
Subunits in Staphylococcus aureus: x * 33000, SDS-PAGE [Low 1977]
Molecular weight in Staphylococcus aureus: 32500 Da (gel filtration) [Low 1977]; 33000 Da (x * 33000, SDS-PAGE) [Low 1977]
pH optimum in Staphylococcus aureus: 7.4 (N-SMase) [Clarke 2006a]
Storage in Staphylococcus aureus: -20°C, 50% glycerol [Low 1977]; 4°C, saturated (NH4)2SO4 [Low 1977]
Purification in Staphylococcus aureus: 38000fold [Low 1977]
Names used in Staphylococcus aureus: N-SMase [Clarke 2006a]; neutral sphingomyelinase [Clarke 2006a]

References:
[Yedgar 1982] Yedgar, S.; Cohen, R.; Gatt, S.; Barenholz, Y. Hydrolysis of monomolecular layers of synthetic sphingomyelins by sphingomyelinase of Staphylococcus aureus (1982), Biochem. J., 201, 597-603.
[Low 1977] Low, D.K.R.; Freer, J.H. The purification of beta-lysin (sphingomyelinase C) from Staphylococcus aureus (1977), FEMS Microbiol. Lett., 2, 139-143.
[Ella 1997] Ella, K.M.; Qi, C.; Dolan, J.W.; Thompson, R.P.; Meier, K.E. Characterization of a sphingomyelinase activity in Saccharomyces cerevisiae (1997), Arch. Biochem. Biophys., 340, 101-110.
[Chan 2000] Chan, E.C.; Chang, C.C.; Li, Y.S.; Chang, C.A.; Chiou, C.C.; Wu, T.Z. Purification and characterization of neutral sphingomyelinase from Helicobacter pylori (2000), Biochemistry, 39, 4838-4845.
[Sueyoshi 2002] Sueyoshi, N.; Kita, K.; Okino, N.; Sakaguchi, K.; Nakamura, T.; Ito, M. Molecular cloning and expression of Mn2+-dependent sphingomyelinase/hemolysin of an aquatic bacterium, Pseudomonas sp. strain TK4 (2002), J. Bacteriol., 184, 540-546.
[Nagahama 2006] Nagahama, M.; Otsuka, A.; Sakurai, J. Role of tyrosine-57 and -65 in membrane-damaging and sphingomyelinase activities of Clostridium perfringens alpha-toxin (2006), Biochim. Biophys. Acta, 1762, 110-114.
[Openshaw 2005] Openshaw, A.E.; Race, P.R.; Monzo, H.J.; Vazquez-Boland, J.A.; Banfield, M.J. Crystal structure of SmcL, a bacterial neutral sphingomyelinase C from Listeria (2005), J. Biol. Chem., 280, 35011-35017.
[Clarke 2006a] Clarke, C.J.; Snook, C.F.; Tani, M.; Matmati, N.; Marchesini, N.; Hannun, Y.A. The extended family of neutral sphingomyelinases (2006), Biochemistry, 45, 11247-11256.
[Horibata 2007] Horibata, Y.; Sueyoshi, N.; Ito, M. Expression of a functional sphingomyelinase of Pseudomonas sp. TK4 in mammalian cells (2007), Biosci. Biotechnol. Biochem., 71, 603-606.
[Dominguez-Bernal 2006] Dominguez-Bernal, G.; Mueller-Altrock, S.; Gonzalez-Zorn, B.; Scortti, M.; Herrmann, P.; Monzo, H.J.; Lacharme, L.; Kreft, J.; Vazquez-Boland, J.A. A spontaneous genomic deletion in Listeria ivanovii identifies LIPI-2, a species-specific pathogenicity island encoding sphingomyelinase and numerous internalins (2006), Mol. Microbiol., 59, 415-432.
[Montes 2008] Montes, L.-R.; Lopez, D.J.; Sot, J.; Bagatolli, L.A.; Stonehouse, M.J.; Vasil, M.L.; Wu, B.X.; Hannun, Y.A.; Goni, F.M.; Alonso, A. Ceramide-enriched membrane domains in red blood cells and the mechanism of sphingomyelinase-induced hot-cold hemolysis (2008), Biochemistry, 47, 11222-11230.
[Yabu 2008] Yabu, T.; Imamura, S.; Yamashita, M.; Okazaki, T. Identification of Mg2+-dependent neutral sphingomyelinase 1 as a mediator of heat stress-induced ceramide generation and apoptosis (2008), J. Biol. Chem., 283, 29971-29982.
[Mendoza-Macias 2010] Mendoza-Macias, C.L.; Barrios-Ceballos, M.P.; Anaya-Velazquez, F.; Nakada-Tsukui, K.; Nozaki, T.; Padilla-Vaca, F. Entamoeba histolytica: Molecular cloning and characterization of a novel neutral sphingomyelinase (2010), Exp. Parasitol., 125, 279-285.
[Urbina 2011] Urbina, P.; Collado, M.I.; Alonso, A.; Goni, F.M.; Flores-Diaz, M.; Alape-Giron, A.; Ruysschaert, J.M.; Lensink, M.F. Unexpected wide substrate specificity of C. perfringens alpha-toxin phospholipase C (2011), Biochim. Biophys. Acta, 1808, 2618-2627.
[Vargas-Villarreal 2010] Vargas-Villarreal, J.; Palacios-Corona, R.; Hernandez-Luna, C.; Mata-Cardenas, B.D.; Torres de la Cruz, V.M.; Cortes-Gutierrez, E.I.; Gonzalez-Salazar, F.; Garza-Gonzalez, J.N.; Escobedo-Guajardo, B.L.; Said-Fernandez, S. Entamoeba histolytica: soluble and membrane-associated neutral sphingomyelinase-C and other unidentified esterase activity (2010), Exp. Parasitol., 125, 394-399.
[Sogabe 2012] Sogabe, T.; Ota, H.; Iwasaki, M.; Sakasegawa, S.; Tamura, T. Sphingomyelinase C from Streptomyces sp. A9107: unusual primary structure for bacterial sphingomyelinase C (2012), J. Biosci. Bioeng., 114, 398-401.
[Truan 2013] Truan, D.; Vasil, A.; Stonehouse, M.; Vasil, M.L.; Pohl, E. High-level over-expression, purification, and crystallization of a novel phospholipase C/sphingomyelinase from Pseudomonas aeruginosa (2013), Protein Expr. Purif., 90, 40-46.
[Zhou 2017] Zhou, Y.; Lin, X.W.; Begum, M.A.; Zhang, C.H.; Shi, X.X.; Jiao, W.J.; Zhang, Y.R.; Yuan, J.Q.; Li, H.Y.; Yang, Q.; Mao, C.; Zhu, Z.R. Identification and characterization of Laodelphax striatellus (Insecta Hemiptera Delphacidae) neutral sphingomyelinase (2017), Insect Mol. Biol., 26, 392-402 .